KIFBP (Homo sapiens): relations recorded in Comparative Toxicogenomics Database

KIFBP is affected by N(alpha)-methyl-L-tryptophan [PMID 31054353]; acrolein [PMID 32699268]; all-trans-retinoic acid [PMID 33167477]; alpha-pinene [PMID 32699268]; aristolochic acid A [PMID 33212167]; caffeine [PMID 35688186]; copper(II) sulfate [PMID 19549813]; crocidolite asbestos [PMID 29523930]; cyclosporin A [PMID 27989131]; dioxygen [PMID 24236059]; ivermectin [PMID 32959892]; ozone [PMID 32699268]; paracetamol [PMID 25704631]; sodium arsenite [PMID 30528433]; sunitinib [PMID 31533062]; tamoxifen [PMID 14699072]; tert-butyl hydroperoxide [PMID 15336504]; valproic acid [PMID 25979313]; volatile organic compound [PMID 32699268].